Organism: Leuconostoc mesenteroides subsp. mesenteroides (strain ATCC 8293 / DSM 20343 / BCRC 11652 / CCM 1803 / JCM 6124 / NCDO 523 / NBRC 100496 / NCIMB 8023 / NCTC 12954 / NRRL B-1118 / 37Y)

Member: Phosphate acyltransferase, gene plsX (LEUM_0537), UniProt Q03YS1, EC 2.3.1.274
  a fatty acyl-[ACP] + phosphate = an acyl phosphate + holo-[ACP] [RHEA:42292]
  Location: Cytoplasm
  Function: Catalyzes the reversible formation of acyl-phosphate (acyl-PO(4)) from acyl-[acyl-carrier-protein] (acyl-ACP). This enzyme utilizes acyl-ACP as fatty acyl donor, but not acyl-CoA.
  Evidence for the pathway: by sequence model

Pathway: phospholipid metabolism (lipid metabolism) in Leuconostoc mesenteroides subsp. mesenteroides (strain ATCC 8293 / DSM 20343 / BCRC 11652 / CCM 1803 / JCM 6124 / NCDO 523 / NBRC 100496 / NCIMB 8023 / NCTC 12954 / NRRL B-1118 / 37Y).
